Organism: Homo sapiens
Source: PhosphoSitePlus regulatory sites

Modified sites with a known effect (2):
- K768 ubiquitylation: QFTQNQKkEDSKTST | function: protein degradation; ubiquitination | PMID 24114844; 26817839
- K772 ubiquitylation: NQKKEDSkTSTSVTS | function: protein degradation; ubiquitination | PMID 24114844; 26817839

Protein: GABBR2 (gamma-aminobutyric acid type B receptor subunit 2)
Protein type: GPCR, family 3; Membrane protein, integral; Membrane protein, multi-pass; Receptor, GPCR
UniProt: O75899
